superpathway of phylloquinol biosynthesis

Source: MetaCyc pathway diagram

Processes:
1. chorismate <=> isochorismate
   catalysed by: DhbC; isochorismate synthase [chloroplast]; EntC; PchA; salicylate synthase; MenF; VibC; MenF (needs or is activated by Mg2+) (inhibited by N-ethylmaleimide, 2-mercaptoethanol, L-dithiothreitol); isochorismate synthase
2. isochorismate + H+ + 2-oxoglutarate => 2-succinyl-5-enolpyruvoyl-6-hydroxy-3-cyclohexene-1-carboxylate + CO2
   catalysed by: MenD (needs or is activated by thiamine diphosphate, Mn2+, Mg2+) (inhibited by tetrahydrothiamine diphosphate); AT1G68890 [chloroplast]; MenD; 2-succinyl-5-enolpyruvyl-6-hydroxy-3-cyclohexene-1-carboxylate synthase
3. 2-succinyl-5-enolpyruvoyl-6-hydroxy-3-cyclohexene-1-carboxylate => (1R,6R)-6-hydroxy-2-succinylcyclohexa-2,4-diene-1-carboxylate + pyruvate
   catalysed by: AT1G68890 [chloroplast]; MenH
4. (1R,6R)-6-hydroxy-2-succinylcyclohexa-2,4-diene-1-carboxylate => 2-succinylbenzoate + H2O
   catalysed by: AT1G68890 [chloroplast]; O-succinylbenzoate synthase; MenC
5. 2-succinylbenzoate + ATP + coenzyme A => AMP + diphosphate + 4-(2'-carboxyphenyl)-4-oxobutyryl-CoA
   catalysed by: MenE (needs or is activated by Mg2+) (inhibited by Hg2+, diethylpyrocarbonate, Fe2+); MenE; O-succinylbenzoate-CoA ligase
6. 4-(2'-carboxyphenyl)-4-oxobutyryl-CoA + H+ => 1,4-dihydroxy-2-naphthoyl-CoA + H2O
   catalysed by: MenB; MenB (needs or is activated by hydrogencarbonate) (inhibited by 1,4-dihydroxy-2-naphthoyl-CoA, nitrate)
7. 1,4-dihydroxy-2-naphthoyl-CoA + H2O => H+ + 2-carboxy-1,4-naphthoquinol + coenzyme A
   catalysed by: AT1G68890 [chloroplast]; DHNA-CoA thioesterase [peroxisome]; 1,4-dihydroxy-2-naphthoyl-CoA hydrolase; MenI
8. 2-carboxy-1,4-naphthoquinol + A => 2-carboxy-1,4-naphthoquinone + A(H2)
9. (2E,6E)-farnesyl diphosphate + IPP => GGPP + diphosphate
   catalysed by: geranylgeranyl pyrophosphate synthase; geranylgeranyl pyrophosphate synthase [chloroplast]; PaxG [peroxisome]; geranylgeranyl pyrophosphate synthase [endoplasmic reticulum]; fusicoccadiene synthase; fusicocca-2,10(14)-diene synthase; CrtE; farnesyltranstransferase; geranylgeranyl diphosphate synthase; phomopsene synthase; farnesyl diphosphate synthase; IdsA (needs or is activated by Mg2+, Mn2+); geranylgeranyl pyrophosphate synthase [mitochondrion]; ophiobolin F synthase; stellata-2,6,19-triene synthase
10. H+ + GGPP + NADPH => dihydrogeranylgeranyl diphosphate + NADP+
   catalysed by: ChlP [chloroplast membrane]; AT1G74470 [chloroplast]
11. dihydrogeranylgeranyl diphosphate + H+ + NADPH => tetrahydrogeranylgeranyl diphosphate + NADP+
   catalysed by: ChlP [chloroplast membrane]; AT1G74470 [chloroplast]
12. NADPH + H+ + tetrahydrogeranylgeranyl diphosphate => NADP+ + phytyl diphosphate
   catalysed by: ChlP [chloroplast membrane]; AT1G74470 [chloroplast]
13. 2-carboxy-1,4-naphthoquinone + phytyl diphosphate + H+ => diphosphate + CO2 + demethylphylloquinone
   catalysed by: DHNA phytyl transferase [chloroplast]; MenA
14. H+ + demethylphylloquinone + NADPH => NADP+ + demethylphylloquinol
   catalysed by: demethylphylloquinone dehydrogenase [chloroplast] (needs or is activated by FAD [chloroplast]) (inhibited by dicoumarol [chloroplast]); NdbB (needs or is activated by FAD) (inhibited by dicoumarol)
15. demethylphylloquinol + SAM => H+ + phylloquinol + SAH
   catalysed by: MenG

Identifier: PWY-5863
